MNXR118423: reaction in the MetaNetX namespace

Reaction: S-adenosyl-L-homocysteine (MNXM1102167) + H(+) (MNXM1) + 7,4'-O-dimethylkaempferol (MNXM58858) = S-adenosyl-L-methionine (MNXM1363767) + kaempferide (MNXM4628)
Mass and charge balanced.
Compounds:
- S-adenosyl-L-homocysteine (MNXM1102167; chebi:57856), C14H20N6O5S, charge 0, SMILES NC1=NC=NC2=C1N=CN2[C@@H]1O[C@H](CSCC[C@H]([NH3+])C(=O)[O-])[C@@H](O)[C@H]1O
- H(+) (MNXM1; mnx:PROTON), H, charge 1, SMILES [H+]
- 7,4'-O-dimethylkaempferol (MNXM58858; chebi:194067), C17H13O6, charge -1, SMILES COC1=CC=C(C2=C([O-])C(=O)C3=C(C=C(OC)C=C3O)O2)C=C1
- S-adenosyl-L-methionine (MNXM1363767; chebi:59789), C15H23N6O5S, charge 1, SMILES C[S+](CC[C@H]([NH3+])C(=O)[O-])C[C@H]1O[C@@H](N2C=NC3=C2N=CN=C3N)[C@H](O)[C@@H]1O
- kaempferide (MNXM4628; chebi:58925), C16H11O6, charge -1, SMILES COC1=CC=C(C2=C([O-])C(=O)C3=C(C=C(O)C=C3O)O2)C=C1
EC numbers: 2.1.1

The same reaction in each source database:
- MetaCyc RXN-13936: S-adenosyl-L-methionine + kaempferide => 7,4'-dimethylkaempferol + S-adenosyl-L-homocysteine
- Rhea 74775: kaempferide + S-adenosyl-L-methionine = 7,4'-O-dimethylkaempferol + S-adenosyl-L-homocysteine + H(+)
- ModelSEED rxn47383: S-Adenosyl-L-methionine + Kaempferide = S-Adenosyl-homocysteine + 7,4'-dimethylkaempferol
